Proposed scheme showing how acupuncture inhibits 2VO-induced inflammatory response via the miR-93-mediated TLR4/MyD88/NFKB signaling pathway
Acupuncture Attenuates Inflammation in Microglia of Vascular Dementia Rats by Inhibiting miR-93-Mediated TLR4/MyD88/NF-κB Signaling Pathway. Lu Wang, et al. Oxid Med Cell Longev. 2020;2020:8253904. PMC7441436, F9

Proposed scheme showing how acupuncture inhibits 2VO-induced inflammatory response via the miR-93-mediated TLR4/MyD88/NF-κB signaling pathway. Acupuncture treatment alleviates cognitive dysfunction and decreases IL-6 and TNF-α expressions. These effects involve suppression of miR-93 expression and the inhibition of activation of the TLR4/MyD88/NF-κB signaling pathway. TLR4 antagonist TAK-242 mimics the effects of acupuncture, while TLR4 agonist LPS reverses the beneficial effects of acupuncture.
